Reactions recorded in ECMDB (Escherichia coli K-12 MG1655)

2 S-Adenosylmethionine <=> S-Adenosylhomocysteine + 2 L-Methionine + 5'-Deoxyadenosine
Adenosine triphosphate + L-Leucine + tRNA(Leu) <=> Adenosine monophosphate + Pyrophosphate + L-Leucyl-tRNA
Adenosine triphosphate + Hydrogen ion + Nicotinamide ribotide + NMN <=> NAD + Pyrophosphate
L-Glutamic-gamma-semialdehyde + Phosphate + NADP <=> L-Glutamic acid 5-phosphate + NADPH + Hydrogen ion
Cholic acid + NAD <=> NADH + Hydrogen ion
Ethanolamine <=> Acetaldehyde + Ammonia
Pyrophosphate + Water <=> Phosphate
Dimethylallylpyrophosphate + Isopentenyl pyrophosphate => Geranyl-PP + Pyrophosphate
D-Glyceraldehyde 3-phosphate + Hydrogen ion + Pyruvic acid <=> Carbon dioxide + 1-Deoxy-D-xylulose 5-phosphate
Pyruvic acid + D-Glyceraldehyde 3-phosphate <=> 1-Deoxy-D-xylulose 5-phosphate + Carbon dioxide
Guanosine triphosphate + 3 Water <=> 2,5-Diamino-6-hydroxy-4-(5-phosphoribosylamino)pyrimidine + Formic acid + 2 Hydrogen ion + Pyrophosphate + 2,5-diamino-6-hydroxy-4-(5-phospho-D-ribosylamino)pyrimidine
Phosphatidylglycerophosphate + Water <=> PG(16:0/16:0) + Phosphate
Hydrogen ion + Menaquinone 8 + NADH => Menaquinol 8 + NAD (PMID 21988831)
Adenosine triphosphate + Thiamine monophosphate <=> ADP + Thiamine pyrophosphate
2 6,7-Dimethyl-8-(1-D-ribityl)lumazine => 5-Amino-6-ribitylamino uracil + Riboflavin
D-Ribulose 5-phosphate <=> 3,4-Dihydroxy-2-butanone-4-P + Formic acid + Hydrogen ion
D-Ribulose 5-phosphate <=> 3,4-Dihydroxy-2-butanone-4-P + Formic acid
5-Amino-6-(5'-phosphoribosylamino)uracil + Hydrogen ion + NADPH => 5-Amino-6-(5'-phosphoribitylamino)uracil + NADP
Penicillin + Water <=> Penicilloic acid
2-Dehydro-3-deoxy-L-rhamnonate <=> Lactaldehyde + Pyruvic acid + (S)-Lactaldehyde
Adenosine triphosphate + tRNA(Tyr) + L-Tyrosine <=> Adenosine monophosphate + Pyrophosphate + L-Tyrosyl-tRNA(Tyr)
NADP <=> 2,5-Diketo-D-gluconate + NADPH + Hydrogen ion
2-Dehydro-D-gluconate + NADP <=> 2,5-Diketo-D-gluconate + NADPH + Hydrogen ion
N-Acetyl-D-glucosamine + Adenosine triphosphate <=> N-Acetyl-D-Glucosamine 6-Phosphate + ADP + Hydrogen ion (R01201; PMID 21988831)
2 D-Alanine + Adenosine triphosphate <=> ADP + D-Alanyl-D-alanine + Hydrogen ion + Phosphate
Adenosine triphosphate + RNA <=> Pyrophosphate
Adenosine triphosphate + Biotin <=> Pyrophosphate + Biotinyl-5'-AMP
Water + Adenosine => Ammonia + Inosine
2 Hydrogen ion + 2 superoxide <=> Oxygen + Hydrogen peroxide
2-Dehydropantoate + Hydrogen ion + NADPH <=> NADP + (R)-Pantoate
Water + UDP-3-O-(3-Hydroxymyristoyl)-N-acetylglucosamine <=> Acetic acid + UDP-3-O-(3-Hydroxytetradecanoyl)-D-glucosamine
Adenosine triphosphate + 2 D-Alanine <=> ADP + Phosphate + D-Alanyl-D-alanine
L-Alanine + Adenosine triphosphate + UDP-N-Acetylmuraminate <=> ADP + Hydrogen ion + Phosphate + UDP-N-Acetylmuramoyl-L-alanine
Adenosine triphosphate + D-Glutamic acid + UDP-N-Acetylmuramoyl-L-alanine <=> ADP + Hydrogen ion + Phosphate + UDP-N-Acetylmuramoyl-L-alanyl-D-glutamate
SAICAR <=> Phosphoribosyl formamidocarboxamide + Fumaric acid (PMID 21988831)
D-Alanyl-D-alanine + Adenosine triphosphate + UDP-N-Acetylmuramoyl-L-alanyl-D-glutamyl-meso-2,6-diaminoheptanedioate => ADP + Hydrogen ion + Phosphate + UDP-N-Acetylmuramoyl-L-alanyl-D-glutamyl-6-carboxy-L-lysyl-D-alanyl-D-alanine
Adenosine triphosphate + tRNA(Trp) + L-Tryptophan <=> Adenosine monophosphate + Pyrophosphate + L-Tryptophanyl-tRNA(Trp)
Adenosine triphosphate + Sulfate <=> Pyrophosphate + Adenosine phosphosulfate
L-Histidinal + Water + NAD <=> L-Histidine + NADH + Hydrogen ion
Adenosine triphosphate + Phosphoribosyl pyrophosphate <=> Pyrophosphate + Phosphoribosyl-ATP
Phosphoribosyl-ATP + Pyrophosphate <=> Adenosine triphosphate + Phosphoribosyl pyrophosphate
Phosphoenolpyruvic acid + Uridine diphosphate-N-acetylglucosamine <=> Phosphate + UDP-N-Acetyl-3-(1-carboxyvinyl)-D-glucosamine
D-Arabinose 5-phosphate <=> D-Ribulose 5-phosphate
Galactitol + Protein N(pi)-phospho-L-histidine <=> Galactitol 1-phosphate + Protein histidine
Adenylsuccinic acid <=> Adenosine monophosphate + Fumaric acid (R01083; PMID 22102590, 21988831)
Hydrogen ion + Ornithine + L-Ornithine <=> Carbon dioxide + Putrescine + Ethylenediamine
Ornithine <=> Putrescine + Carbon dioxide
2 Hydrogen ion + Phosphoribosyl pyrophosphate + Quinolinic acid <=> Carbon dioxide + Nicotinamide ribotide + Pyrophosphate
Adenosine triphosphate + Dephospho-CoA <=> ADP + Coenzyme A + Hydrogen ion
NADH + Hydrogen ion + Acceptor <=> NAD + Reduced acceptor
Hydrogen ion + 1-Hydroxy-2-methyl-2-butenyl 4-diphosphate + NADH => Water + Isopentenyl pyrophosphate + NAD
Adenosine triphosphate + L-Isoleucine + tRNA(Ile) <=> Adenosine monophosphate + L-Isoleucyl-tRNA(Ile) + Pyrophosphate
Adenosine triphosphate + Riboflavin <=> ADP + Flavin Mononucleotide + Hydrogen ion
Adenosine triphosphate + L-Glutamate <=> ADP + L-Glutamic acid 5-phosphate
Farnesyl pyrophosphate + 5 Isopentenyl pyrophosphate <=> Octaprenyl diphosphate + 5 Pyrophosphate
Water + Thiamine pyrophosphate => Hydrogen ion + Phosphate + Thiamine monophosphate (PMID 21988831)
Adenosine triphosphate + RNA 3'-terminal-phosphate <=> Adenosine monophosphate + Pyrophosphate + RNA terminal-2',3'-cyclic-phosphate
L-Glutamate + NAD + Water <=> alpha-Ketoglutarate + Ammonia + NADH + Hydrogen ion
Phosphoribosyl pyrophosphate + Uracil <=> Pyrophosphate + Uridine 5'-monophosphate
Protoporphyrin IX + Fe2+ <=> Heme + 2 Hydrogen ion